Organism: Azotobacter vinelandii (strain DJ / ATCC BAA-1303)

Sub-pathway: beta-alanine from L-aspartate
Step 1 of 1: Aspartate 1-decarboxylase, gene panD (Avin_42730), UniProt C1DFK0, EC 4.1.1.11
  L-aspartate + H(+) = beta-alanine + CO2 [RHEA:19497]
  Cofactors: pyruvate
  Location: Cytoplasm
  Evidence for the pathway: by sequence model

Sub-pathway: (R)-pantothenate from (R)-pantoate and beta-alanine
Step 1 of 1: Pantothenate synthetase, gene panC (Avin_42720), UniProt C1DFJ9, EC 6.3.2.1
  (R)-pantoate + beta-alanine + ATP = (R)-pantothenate + AMP + diphosphate + H(+) [RHEA:10912]
  Location: Cytoplasm
  Function: Catalyzes the condensation of pantoate with beta-alanine in an ATP-dependent reaction via a pantoyl-adenylate intermediate.
  Evidence for the pathway: by sequence model

Pathway: (R)-pantothenate biosynthesis (cofactor biosynthesis) in Azotobacter vinelandii (strain DJ / ATCC BAA-1303).
